aflatoxin G1
Homo sapiens, Comparative Toxicogenomics Database, MeSH C027955

Aflatoxin G1 results in increased expression of protein modified form:
- ATM, ATR, BRCA1, CASP3, CHEK2, H2AX, PARP1, TP53 (PMID 23907605)

Aflatoxin G1 results in increased activity of protein:
- ATM, ATR, BRCA1, CHEK2, TP53 (PMID 23907605)
- NR1I2 (PMID 21641981)

Aflatoxin G1 results in increased expression of protein:
- CYP1A2, CYP2A13, CYP2A6, CYP2E1 (PMID 36997055)

Aflatoxin G1 results in decreased expression of mRNA:
- HLA-A, HLA-B, TAP1 (PMID 20381597)

Aflatoxin G1 results in decreased expression of protein:
- PSMB9, TAP1 (PMID 20381597)

Aflatoxin G1 results in increased expression of mRNA:
- CYP3A4 (PMID 21641981)

Aflatoxin G1 results in increased phosphorylation of protein:
- H2AX (PMID 36997055)

Aflatoxin G1 results in decreased activity of protein:
- UGT1A8 (PMID 37164184)

Interactions in context:
- Methoxsalen inhibits the reaction [aflatoxin G1 results in increased expression of ATM protein modified form] (PMID 23907605)
- Nicotine inhibits the reaction [aflatoxin G1 results in increased expression of ATM protein modified form] (PMID 23907605)
- [Aflatoxin B1 co-treated with aflatoxin B2 co-treated with aflatoxin G1 co-treated with aflatoxin G2] results in decreased expression of ATP8 mRNA (PMID 31904472)
- [Plant Extracts co-treated with Aflatoxin B1 co-treated with aflatoxin B2 co-treated with aflatoxin G1 co-treated with aflatoxin G2] results in increased expression of ATP8 mRNA (PMID 31904472)
- Methoxsalen inhibits the reaction [aflatoxin G1 results in increased expression of ATR protein modified form] (PMID 23907605)
- Nicotine inhibits the reaction [aflatoxin G1 results in increased expression of ATR protein modified form] (PMID 23907605)
- Methoxsalen inhibits the reaction [aflatoxin G1 results in increased expression of BRCA1 protein modified form] (PMID 23907605)
- Nicotine inhibits the reaction [aflatoxin G1 results in increased expression of BRCA1 protein modified form] (PMID 23907605)
- Methoxsalen inhibits the reaction [aflatoxin G1 results in increased expression of CASP3 protein modified form] (PMID 23907605)
- Nicotine inhibits the reaction [aflatoxin G1 results in increased expression of CASP3 protein modified form] (PMID 23907605)
- Methoxsalen inhibits the reaction [aflatoxin G1 results in increased expression of CHEK2 protein modified form] (PMID 23907605)
- Nicotine inhibits the reaction [aflatoxin G1 results in increased expression of CHEK2 protein modified form] (PMID 23907605)
- [Aflatoxin B1 co-treated with aflatoxin B2 co-treated with aflatoxin G1 co-treated with aflatoxin G2] results in decreased expression of COX1 mRNA (PMID 31904472)
- [Plant Extracts co-treated with Aflatoxin B1 co-treated with aflatoxin B2 co-treated with aflatoxin G1 co-treated with aflatoxin G2] results in decreased expression of COX1 mRNA (PMID 31904472)
- [Plant Extracts co-treated with Aflatoxin B1 co-treated with aflatoxin B2 co-treated with aflatoxin G1 co-treated with aflatoxin G2] results in increased expression of COX3 mRNA (PMID 31904472)
- CYP1A2 protein results in increased susceptibility to aflatoxin G1 (PMID 11189750)
- CYP2A13 protein affects the susceptibility to aflatoxin G1 (PMID 23907605)
- CYP2A13 protein results in increased activity of aflatoxin G1 (PMID 23907605)
- CYP2E1 promotes the reaction [aflatoxin G1 results in increased expression of H2AX protein] (PMID 36997055)
- pyrrolidine dithiocarbamic acid inhibits the reaction [aflatoxin G1 results in increased expression of CYP2E1 protein] (PMID 36997055)
- TNF protein promotes the reaction [aflatoxin G1 results in increased expression of CYP2E1 protein] (PMID 36997055)
- aflatoxin G1 promotes the reaction [NR1I2 protein binds to CYP3A4 promoter] (PMID 21641981)
- CYP3A4 protein affects the metabolism of aflatoxin G1 (PMID 2271712, 2655891)
- CYP3A4 protein results in increased susceptibility to aflatoxin G1 (PMID 11189750)
- CYP3A5 protein results in increased susceptibility to aflatoxin G1 (PMID 11189750)
- Methoxsalen inhibits the reaction [aflatoxin G1 results in increased expression of H2AX protein modified form] (PMID 23907605)
- Nicotine inhibits the reaction [aflatoxin G1 results in increased expression of H2AX protein modified form] (PMID 23907605)
- pyrrolidine dithiocarbamic acid inhibits the reaction [TNF protein promotes the reaction [aflatoxin G1 results in increased phosphorylation of H2AX protein]] (PMID 36997055)
- TNF protein promotes the reaction [aflatoxin G1 results in increased phosphorylation of H2AX protein] (PMID 36997055)
- [Aflatoxin B1 co-treated with aflatoxin B2 co-treated with aflatoxin G1 co-treated with aflatoxin G2] results in decreased expression of MRPL12 mRNA (PMID 31904472)
- [Plant Extracts co-treated with Aflatoxin B1 co-treated with aflatoxin B2 co-treated with aflatoxin G1 co-treated with aflatoxin G2] results in decreased expression of MRPL12 mRNA (PMID 31904472)
- [Aflatoxin B1 co-treated with aflatoxin B2 co-treated with aflatoxin G1 co-treated with aflatoxin G2] results in increased expression of ND3 mRNA (PMID 31904472)
- [Plant Extracts co-treated with Aflatoxin B1 co-treated with aflatoxin B2 co-treated with aflatoxin G1 co-treated with aflatoxin G2] results in increased expression of ND3 mRNA (PMID 31904472)
- [Aflatoxin B1 co-treated with aflatoxin B2 co-treated with aflatoxin G1 co-treated with aflatoxin G2] results in increased expression of ND4 mRNA (PMID 31904472)
- [Plant Extracts co-treated with Aflatoxin B1 co-treated with aflatoxin B2 co-treated with aflatoxin G1 co-treated with aflatoxin G2] results in increased expression of ND4 mRNA (PMID 31904472)
- [Aflatoxin B1 co-treated with aflatoxin B2 co-treated with aflatoxin G1 co-treated with aflatoxin G2] results in increased expression of ND4L mRNA (PMID 31904472)
- [Plant Extracts co-treated with Aflatoxin B1 co-treated with aflatoxin B2 co-treated with aflatoxin G1 co-treated with aflatoxin G2] results in increased expression of ND4L mRNA (PMID 31904472)
- [Aflatoxin B1 co-treated with aflatoxin B2 co-treated with aflatoxin G1 co-treated with aflatoxin G2] results in decreased expression of ND5 mRNA (PMID 31904472)
- [Plant Extracts co-treated with Aflatoxin B1 co-treated with aflatoxin B2 co-treated with aflatoxin G1 co-treated with aflatoxin G2] results in decreased expression of OSGIN1 mRNA (PMID 31904472)
- [Plant Extracts co-treated with Aflatoxin B1 co-treated with aflatoxin B2 co-treated with aflatoxin G1 co-treated with aflatoxin G2] results in decreased expression of RNR2 mRNA (PMID 31904472)
- [Plant Extracts co-treated with Aflatoxin B1 co-treated with aflatoxin B2 co-treated with aflatoxin G1 co-treated with aflatoxin G2] results in decreased expression of SRXN1 mRNA (PMID 31904472)
- Methoxsalen inhibits the reaction [aflatoxin G1 results in increased expression of TP53 protein modified form] (PMID 23907605)
- Nicotine inhibits the reaction [aflatoxin G1 results in increased expression of TP53 protein modified form] (PMID 23907605)
- [Aflatoxin B1 co-treated with aflatoxin B2 co-treated with aflatoxin G1 co-treated with aflatoxin G2] results in increased expression of TXNIP mRNA (PMID 31904472)

Effects on cell and tissue processes:
- aflatoxin G1 affects cellular response to mycotoxin, in Bronchi, Epithelial Cells, Cell Line (PMID 23907605)
- CYP2A13 protein affects the reaction [aflatoxin G1 affects cellular response to mycotoxin], in Bronchi, Epithelial Cells, Cell Line (PMID 23907605)
- aflatoxin G1 affects positive regulation of apoptotic process, in Bronchi, Epithelial Cells, Cell Line (PMID 23907605)
- aflatoxin G1 results in increased positive regulation of apoptotic process, in Stomach, Epithelial Cells, Cell Line (PMID 36997055)
- CYP2E1 promotes the reaction [aflatoxin G1 results in increased positive regulation of apoptotic process], in Stomach, Epithelial Cells, Cell Line (PMID 36997055)
- Methoxsalen inhibits the reaction [aflatoxin G1 affects positive regulation of apoptotic process], in Bronchi, Epithelial Cells, Cell Line (PMID 23907605)
- Nicotine inhibits the reaction [aflatoxin G1 affects positive regulation of apoptotic process], in Bronchi, Epithelial Cells, Cell Line (PMID 23907605)
- pyrrolidine dithiocarbamic acid inhibits the reaction [aflatoxin G1 results in increased positive regulation of apoptotic process], in Stomach, Epithelial Cells, Cell Line (PMID 36997055)
- TNF promotes the reaction [aflatoxin G1 results in increased positive regulation of apoptotic process], in Stomach, Epithelial Cells, Cell Line (PMID 36997055)
- aflatoxin G1 results in increased positive regulation of NF-kappaB transcription factor activity, in Stomach, Epithelial Cells, Cell Line (PMID 36997055)
- TNF protein promotes the reaction [aflatoxin G1 results in increased positive regulation of NF-kappaB transcription factor activity], in Stomach, Epithelial Cells, Cell Line (PMID 36997055)
- aflatoxin G1 results in increased positive regulation of reactive oxygen species biosynthetic process, in Stomach, Epithelial Cells, Cell Line (PMID 36997055)
- TNF protein promotes the reaction [aflatoxin G1 results in increased positive regulation of reactive oxygen species biosynthetic process], in Stomach, Epithelial Cells, Cell Line (PMID 36997055)
- aflatoxin G1 affects positive regulation of response to DNA damage stimulus, in Bronchi, Epithelial Cells, Cell Line (PMID 23907605)
- CYP2A13 protein affects the reaction [aflatoxin G1 affects positive regulation of response to DNA damage stimulus], in Bronchi, Epithelial Cells, Cell Line (PMID 23907605)
- Methoxsalen inhibits the reaction [aflatoxin G1 affects positive regulation of response to DNA damage stimulus], in Bronchi, Epithelial Cells, Cell Line (PMID 23907605)
- Nicotine inhibits the reaction [aflatoxin G1 affects positive regulation of response to DNA damage stimulus], in Bronchi, Epithelial Cells, Cell Line (PMID 23907605)
- aflatoxin G1 affects regulation of cell cycle, in Bronchi, Epithelial Cells, Cell Line (PMID 23907605)
- Methoxsalen inhibits the reaction [aflatoxin G1 affects regulation of cell cycle], in Bronchi, Epithelial Cells, Cell Line (PMID 23907605)
- Nicotine inhibits the reaction [aflatoxin G1 affects regulation of cell cycle], in Bronchi, Epithelial Cells, Cell Line (PMID 23907605)
